L-methionine Degradation (MetaCyc pathway class)

ModelSEED biochemistry holds 24 reactions in this class.

Broader classes: Proteinogenic Amino Acid Degradation; Amino Acid Degradation; Degradation/Utilization/Assimilation

Narrower classes: L-homocysteine Degradation

Pathways whose reactions all fall in this class (12):
- 2-oxobutanoate degradation I (5 reactions)
- L-cysteine biosynthesis III (from L-homocysteine) (4 reactions)
- L-cysteine degradation I (3 reactions)
- L-methionine degradation I (to L-homocysteine) (3 reactions)
- L-methionine degradation II (3 reactions)
- L-methionine degradation III (3 reactions)
- L-methionine salvage from L-homocysteine (4 reactions)
- propanoyl CoA degradation I (4 reactions)
- S-adenosyl-L-methionine biosynthesis (1 reactions)
- sulfite oxidation IV (1 reactions)
- superpathway of L-cysteine biosynthesis (mammalian) (7 reactions)
- superpathway of L-methionine salvage and degradation (20 reactions)